Drug: Nezulcitinib (USAN)
KEGG drug D12118

Properties:
* Formula: C30H37N7O2
* Exact mass: 527.3009
* Mol weight: 527.66

Efficacy:
* Antiviral, Janus kinase (JAK) inhibitor

Targets:
* JAK1
* JAK2
* JAK3
* TYK2

Pathways of the targets:
* JAK-STAT signaling pathway (hsa04630)
* Th1 and Th2 cell differentiation (hsa04658)
* Coronavirus disease (hsa05171)

Class:
* Anti-inflammatory
* DG01985  Disease modifying anti-rheumatic drug (DMARD)
* DG02020  JAK inhibitor

Classification:
* Drug groups > Anti-inflammatory > DG01985  Disease modifying anti-rheumatic drug (DMARD) > DG02020  JAK inhibitor
* Target-based classification of drugs > Protein kinases > Non-receptor tyrosine kinases > JAK family > JAK1
* Target-based classification of drugs > Protein kinases > Non-receptor tyrosine kinases > JAK family > JAK2
* Target-based classification of drugs > Protein kinases > Non-receptor tyrosine kinases > JAK family > JAK3
* Target-based classification of drugs > Protein kinases > Non-receptor tyrosine kinases > JAK family > TYK2

Comment:
* Treatment of SARS-COV-2 infection

Cross-references:
* CAS: 2412496-23-0
* PubChem: 497620531
